Organism: Homo sapiens
Source: CORUM
Cell line: COS-7 cells; HEK293A cells
Purification: bioluminescence resonance energy transfer; immunostaining
Reference: PMID 35256936

Subunits (2):
- GLP2R (glucagon like peptide 2 receptor): Glucagon-like peptide 2 receptor
- RAMP2 (receptor activity modifying protein 2): Receptor activity-modifying protein 2

Complex: GLP2R-RAMP2 complex
Receptor activity-modulating proteins (RAMPs) are accessory molecules that form complexes with specific G protein-coupled receptors (GPCRs) and modulate their functions. RAMPs modulate both G protein dependent and independent signal transduction among the glucagon receptor family members in a receptor-specific manner (PMID: 35256936).
Functions: G-protein alpha-subunit binding; G protein-coupled receptor signaling pathway; cAMP-mediated signaling; arrestin family protein binding
